MLF3 (SGD:S000005018)
GO-CAM causal activity model. Organism: Saccharomyces cerevisiae S288C.

Annotated activities:
- MLF3 has no recorded molecular function [GO_REF:0000015]
- MLF3 acts in establishment or maintenance of actin cytoskeleton polarity (part of cellular response to heat) [PMID 16816427]
Other statements:
- MLF3 (located in cytoplasm) [PMID 14562095]
- MLF3 (located in cytosol) [PMID 26928762]